Interferon-mediated antiviral responses and diseases
Regulation of RIG-I-like receptor-mediated signaling: interaction between host and viral factors. Koji Onomoto, et al. Cell Mol Immunol. 2021 Jan 18 :1-17. PMC7812568, Fig. 1

Interferon-mediated antiviral responses and diseases. In an antiviral innate immune system, nucleic acid sensors detect viral nucleic acids intracellularly and extracellularly, which then activate intracellular signaling pathways, leading to transcriptional activation of type I and type III interferon (IFN) genes upon the nuclear translocation of the transcription activators IFN regulatory factor (IRF)-3/7 and nuclear factor-κB (NF-κB). Secreted type I and type III IFNs activate a secondary signaling pathway by binding to their cognate IFN receptor (IFNR) complexes in an autocrine and paracrine manner. The downstream JAK-STAT pathway activates the transcription complex IFN-stimulated gene factor 3 (ISGF3), which leads to the expression of hundreds of IFN-stimulated genes (ISGs), resulting in strong antiviral responses. Since IFN-induced antiviral activity is critical for eliminating infected viruses, its weak or delayed response leads to uncontrolled infectious disease. In contrast, IFNs also play essential roles in regulating the subsequently induced adaptive immunity, and thus, their excessive or chronic activation can lead to the development of autoimmune or autoinflammatory diseases as, well as the initiation of cytokine storm, which exacerbates inflammation

Automatic matches of the figure's words to Homo sapiens gene names (unchecked): NFKB1, NFKB2, REL, RELA, RELB, IRF3, IFNA1
